# gerD

Organism: Bacillus subtilis 168
Source: DBTBS 4.1

Genes
Genes Synonyms Direction Genome position Function COG ID
gerD
- 158515..159072

gerD-BAC  

Operon evidence: upstream and downstream genes are transcribed in the opposite direction
Reference: Yon JR, et al. (1989)

Promoters

Binding factor Regulation Location Absolute position Binding seq.(cis-element) Experimental evidence
SigG Promoter -39:+20 159081..159139 GTTATGTATAATTCCAAACAGATGAATCATATTAAAGGTAAGACAAGTATGTGAAAGGA Kemp EH, et al. (1991): RG DB OV PE RO
SpoVT Positive ND ND ND Bagyan I, et al. (1996): DB

Terminator

Terminator sequence Absolute position Position from stop codon Free energy [kcal/mol] Downstream of
ATAAAGGGAAAGCCGGGATCTGGAATCCCGGTTCACCTTTTATACCTGCACT
     >>>>>>>>>>>>>>     <<<<<<<<<<<<<
158482..158513
2..33
-17.6
gerD
